Equation: primary fluorescent chlorophyll catabolite + 2 oxidized [2Fe-2S]-[ferredoxin] = red chlorophyll catabolite + 2 reduced [2Fe-2S]-[ferredoxin] + 3 H(+)
Left side:
- primary fluorescent chlorophyll catabolite [primary fluorescent chlorophyll catabolite(1−)]: CHEBI:77670; formula C35H39N4O7, charge -1; SMILES C=CC1=C(C)C(CC2=N/C(=C3\c4[nH]c(Cc5[nH]c(C=O)c(C)c5CC)c(C)c4C(=O)[C@@H]3C(=O)OC)[C@@H](CCC(=O)[O-])[C@@H]2C)NC1=O
- 2 x oxidized [2Fe-2S]-[ferredoxin]: GENERIC:10000; reactive part [2Fe-2S](2+) (CHEBI:33737)
Right side:
- red chlorophyll catabolite [red chlorophyll catabolite(2−)]: CHEBI:58716; formula C35H36N4O7, charge -2; SMILES C=CC1=C(C)/C(=C/C2=N/C(=C3\c4[nH]c(Cc5[nH]c(C=O)c(C)c5CC)c(C)c4C(=O)[C-]3C(=O)OC)[C@@H](CCC(=O)[O-])[C@@H]2C)NC1=O
- 2 x reduced [2Fe-2S]-[ferredoxin]: GENERIC:10001; reactive part [2Fe-2S](1+) (CHEBI:33738)
- 3 x H(+) [hydron]: CHEBI:15378; formula H, charge 1; SMILES [H+]
Reaction SMILES (left to right): [H]C(=O)C1=C(C)C(CC)=C(CC2=C(C)C3=C(N2)/C(=C2\N=C(CC4NC(=O)C(C=C)=C4C)[C@@H](C)[C@@H]2CCC(=O)[O-])[C@@H](C(=O)OC)C3=O)N1.S1[Fe+]S[Fe+]1.S1[Fe+]S[Fe+]1>>[H]C(=O)C1=C(C)C(CC)=C(CC2=C(C)C3=C(N2)/C(=C2\N=C(/C=C4\NC(=O)C(C=C)=C4C)[C@@H](C)[C@@H]2CCC(=O)[O-])[C-](C(=O)OC)C3=O)N1.S1[Fe]S[Fe+]1.S1[Fe]S[Fe+]1.[H+].[H+].[H+]
Status: approved, chemically balanced.

Enzymes curated in Swiss-Prot (3 proteins, 3 organisms):
- Arabidopsis thaliana (Mouse-ear cress): RCCR (Q8LDU4; physiological direction right-to-left; experimental; PMID:10743659)
- Hordeum vulgare (Barley): rccR (Q9MTQ6; experimental; PMID:12223836)
- Oryza sativa subsp. japonica (Rice): RCCR1 (Q338P6; physiological direction right-to-left; by similarity)

Literature: PMID:16669755, PMID:12223835, PMID:12223836, PMID:10743659, PMID:19374909, PMID:17237353

Enzyme classification: EC 1.3.7.12, red chlorophyll catabolite reductase
Gene Ontology function: GO:0051743 red chlorophyll catabolite reductase activity
Cross-references: MetaCyc RXN-7741; KEGG R09032
Rhea entry RHEA:24752.
